Reaction: ATP + tRNA(Cys) + L-alpha-Aminobutyrate <-> Diphosphate + AMP + L-alpha-Aminobutyryl-tRNA(Cys) (SABIO-RK)

Astragalus bisulcatus: cysteine---tRNA ligase (EC 6.1.1.16). Source: Cysteinyl-tRNA Synthetase from Astragalus Species (PMID 16660863).
  ATP + L-alpha-Aminobutyrate + tRNA(Cys) => L-alpha-Aminobutyryl-tRNA(Cys) + AMP + Diphosphate; tissue seedling; pH 8, 35 °C; concentration(L-alpha-Aminobutyrate) 0.0001 to 0.01 M, Km(L-alpha-Aminobutyrate) 0.01 M, concentration(ATP) 0.001 to 0.004 M
Astragalus crotalariae: cysteine---tRNA ligase (EC 6.1.1.16). Source: Cysteinyl-tRNA Synthetase from Astragalus Species (PMID 16660863).
  ATP + L-alpha-Aminobutyrate + tRNA(Cys) => AMP + L-alpha-Aminobutyryl-tRNA(Cys) + Diphosphate; tissue seedling; pH 8, 35 °C; concentration(ATP) 0.001 to 0.004 M, concentration(L-alpha-Aminobutyrate) 0.0001 to 0.01 M, Km(L-alpha-Aminobutyrate) 0.01 M
Astragalus lentiginosus: cysteine---tRNA ligase (EC 6.1.1.16). Source: Cysteinyl-tRNA Synthetase from Astragalus Species (PMID 16660863).
  L-alpha-Aminobutyrate + ATP + tRNA(Cys) => Diphosphate + L-alpha-Aminobutyryl-tRNA(Cys) + AMP; tissue seedling; pH 8, 35 °C; concentration(ATP) 0.001 to 0.004 M, Km(L-alpha-Aminobutyrate) 0.01 M, concentration(L-alpha-Aminobutyrate) 0.0001 to 0.01 M
Astragalus racemosus: cysteine---tRNA ligase (EC 6.1.1.16). Source: Cysteinyl-tRNA Synthetase from Astragalus Species (PMID 16660863).
  ATP + L-alpha-Aminobutyrate + tRNA(Cys) => AMP + L-alpha-Aminobutyryl-tRNA(Cys) + Diphosphate; tissue seedling; pH 8, 35 °C; Km(L-alpha-Aminobutyrate) 0.01 M, concentration(L-alpha-Aminobutyrate) 0.0001 to 0.01 M, concentration(ATP) 0.001 to 0.004 M
Phaseolus aureus: cysteine---tRNA ligase (EC 6.1.1.16). Source: Cysteinyl-tRNA Synthetase from Phaseolus aureus: Purification and Properties (PMID 16660161).
  ATP + L-alpha-Aminobutyrate + tRNA(Cys) => L-alpha-Aminobutyryl-tRNA(Cys) + Diphosphate + AMP; tissue seedling; pH 8, 35 °C; concentration(L-alpha-Aminobutyrate) 0.0001 to 0.01 M, Km(L-alpha-Aminobutyrate) 0.01 M, concentration(ATP) 0.001 to 0.004 M